Organism: Homo sapiens

Complexes listed under this subunit:
- DPM complex: [this subunit], DPM2, DPM3 [CORUM, Compleat, ComplexPortal, KEGG-MEDICUS, SIGNOR; PMID 14755292, 28616799, 10835346]

Subunit: DPM1